Organism: Homo sapiens

Steps in order:

1. Binding
Equation: G alpha i_GDP:(G beta:G gamma) [plasma membrane] + GPCR [integral component of plasma membrane] => GPCR:G proteins {form 3} [plasma membrane]
Where:
  G alpha i_GDP:(G beta:G gamma) = complex of G alpha i_GDP, G beta:G gamma
  G alpha i_GDP = complex of GDP, G alpha i
  G alpha i: any of GNAI1, GNAI2
  G beta:G gamma = complex of G gamma, G beta
  G gamma: any of GNGT2
  G beta: any of GNB5, GNB3
  GPCR: any of FZD2, DRD2, SMO, GRM8, AGTR2, ADORA1, FZD3, DRD3, FZD6, CXCR2, CXCR1, FZD7, DRD5, DRD4, GRM2, GRM6, AGTR1, GRM4, GRM3, GRM7, FZD10, FZD9, FZD1, DRD1, GRM1, FZD4, FZD8, GRM5, ADORA2B, ADORA2A, FZD5
  GPCR:G proteins {form 3} = complex of GPCR, G alpha i_GDP:(G beta:G gamma)
PMID: 14734786
Leads to: step 2

2. Gdp-gtp exchange
Equation: G alpha i_GDP => G alpha i_GTP
Takes place in: plasma membrane
Where:
  G alpha i_GTP = complex of GTP, G alpha i
PMID: 14734786

Genes (36): ADORA1, ADORA2A, ADORA2B, AGTR1, AGTR2, CXCR1, CXCR2, DRD1, DRD2, DRD3, DRD4, DRD5, FZD1, FZD10, FZD2, FZD3, FZD4, FZD5, FZD6, FZD7, FZD8, FZD9, GNAI1, GNAI2, GNB3, GNB5, GNGT2, GRM1, GRM2, GRM3, GRM4, GRM5, GRM6, GRM7, GRM8, SMO

Pathway: G alpha i GDP-GTP exchange signaling ( GPCR signaling (pertussis toxin) )
INOH (Pathway Commons 12) P86

PMID: 14734786